aluminum ammonium sulfate
Mus musculus, Comparative Toxicogenomics Database, MeSH C059726

Aluminum ammonium sulfate results in increased expression of mRNA:
- Tnf (PMID 10650912)
